A lipid-related gene of Homo sapiens (LIPID MAPS Proteome Database).

Summary: This gene encodes a member of a family of lipid-binding proteins that transfer molecules of phosphatidylinositol or phosphatidylcholine between membrane surfaces. The protein is implicated in phospholipase C signaling and in the production of phosphatidylinositol 3,4,5-trisphosphate (PIP3) by phosphoinositide-3-kinase.[provided by RefSeq, Sep 2009]
Function: Catalyzes the transfer of PtdIns and phosphatidylcholine between membranes.
Similarity: Belongs to the PtdIns transfer protein family. PI transfer class I subfamily.
Subcellular Location: Cytoplasm.
Tissue Specificity: Expressed in a wide range of tissues.
Reactome pathways: Developmental Biology; Netrin-1 signaling; Role of second messengers in netrin-1 signaling
GO function: lipid binding (IEA); phosphatidylcholine transporter activity (TAS); phosphatidylinositol transporter activity (TAS)
GO process: axon guidance (TAS); lipid metabolic process (NAS); phospholipid transport (TAS); visual perception (TAS)
GO component: cytoplasm (IEA); extracellular vesicular exosome (IDA)
Domains: Phosphatidylinositol transfer protein; START-like domain

Together, these records describe PITPNA, phosphatidylinositol transfer protein, alpha (Homo sapiens).